Organism: Yersinia pestis bv. Antiqua (strain Angola)

Sub-pathway: protoheme from protoporphyrin-IX
Step 1 of 1: Ferrochelatase, gene hemH (YpAngola_A2895), UniProt A9R0Q8, EC 4.98.1.1
  heme b + 2 H(+) = protoporphyrin IX + Fe(2+) [RHEA:22584]
  Location: Cytoplasm
  Function: Catalyzes the ferrous insertion into protoporphyrin IX.
  Evidence for the pathway: by sequence model

Pathway: protoheme biosynthesis (porphyrin-containing compound metabolism) in Yersinia pestis bv. Antiqua (strain Angola).
